Genetic and epigenetic mechanisms of gene regulation during lens development
Genetic and epigenetic mechanisms of gene regulation during lens development. Ales Cvekl, et al. Prog Retin Eye Res. ;26(6):555-597. PMC2136409, F7

FGF binding to the outside of FGFR induces FGFR dimerization, receptor autophosphorylation followed by phosphorylation of the lipid-anchored docking protein Frs2α. Tyrosine-phosphorylated Frs2α serves as a focal protein for a multiprotein complex assembly that signals via two branches of FGF signaling, PI3K/Akt and FGF/MAPK. Additional components of this pathway such as heparin, N-cadherin, MKP3 and Sprouty (not shown) are discussed in text.

Automatic matches of the figure's words to Homo sapiens gene names (unchecked): FGF1, FGF2, FGF8, GRB2, GAB1, MAF
